A compound

Properties
- Formula: C6H12O6
- Exact mass: 180.0634
- Mol weight: 180.16

Reactions
- this compound + NADP+ <=> 5-Dehydro-D-fructose + NADPH + H+ (R00871, EC 1.1.1.124)
- NDP-glucose + this compound <=> NDP + Sucrose (R07256, EC 2.4.1.13)

Name of this compound: D-Fructose
KEGG compound C10906

Comment
- D-Fructose (furanose)
- D-Fructose (pyranose)
- L-Fructose
- Same as: D00114

Cross-references
- CAS: 57-48-7
- PubChem: 13089
- ChEBI: 48095
- KNApSAcK: C00033848
- PDB-CCD: FUD[PDBj]
- NIKKAJI: J4.580B
